# CD36 antigen
KEGG ortholog K06259
Symbol: CD36

Pathways:
* PPAR signaling pathway (map03320)
* Phagosome (map04145)
* Efferocytosis (map04148)
* AMPK signaling pathway (map04152)
* ECM-receptor interaction (map04512)
* Hematopoietic cell lineage (map04640)
* Adipocytokine signaling pathway (map04920)
* Insulin resistance (map04931)
* Fat digestion and absorption (map04975)
* Cholesterol metabolism (map04979)
* Malaria (map05144)
* Diabetic cardiomyopathy (map05415)
* Lipid and atherosclerosis (map05417)

Diseases:
* Malaria (H00361)
* CD36 deficiency (H01108)
* Coronary artery disease (H01742)

Functional classification:
* KEGG Orthology (KO) > Brite Hierarchies > Protein families: genetic information processing > Membrane trafficking
* KEGG Orthology (KO) > Brite Hierarchies > Protein families: signaling and cellular processes > Exosome
* KEGG Orthology (KO) > Brite Hierarchies > Protein families: signaling and cellular processes > CD molecules
* Membrane trafficking > Endocytosis > Phagocytosis > Scavenger receptors
* Exosome > Exosomal proteins > Exosomal proteins of breast milk
* CD molecules > Proteins

Genes in model organisms:
* Homo sapiens (human): CD36
* Mus musculus (house mouse): Cd36
* Rattus norvegicus (rat): Cd36l2, 134486712, Cd36, Cd36l1
* Danio rerio (zebrafish): cd36

Cross-references:
* TC: 9.B.39.1.1 9.B.39.1.4

References:
* Oquendo P et al. CD36 directly mediates cytoadherence of Plasmodium falciparum parasitized erythrocytes. Cell 58:95-101 (1989) PMID:2473841
* Silverstein RL and Febbraio M. CD36, a scavenger receptor involved in immunity, metabolism, angiogenesis, and behavior. Sci Signal 2:re3 (2009) doi:10.1126/scisignal.272re3
* Simantov R et al. The antiangiogenic effect of thrombospondin-2 is mediated by CD36 and modulated by histidine-rich glycoprotein. Matrix Biol 24:27-34 (2005) doi:10.1016/j.matbio.2004.11.005
